Curated chemical-gene interactions, Comparative Toxicogenomics Database
Organism: Rattus norvegicus

Effects on cell and tissue processes:
- the compound results in decreased cholesterol biosynthetic process, in Lens, Crystalline, Cells, Cultured (PMID 34890705)
- [the compound results in decreased cholesterol biosynthetic process] which results in decreased abundance of Cholesterol, in Lens, Crystalline, Cells, Cultured (PMID 34890705)
- the compound affects glutathione metabolic process, in Lens, Crystalline, Cells, Cultured (PMID 34890705)
- [the compound affects glutathione metabolic process] which results in decreased abundance of Glutathione, in Lens, Crystalline, Cells, Cultured (PMID 34890705)
- the compound affects maintenance of lens transparency, in Lens, Crystalline, Cells, Cultured (PMID 34890705)

Compound: isoconazole (MeSH C020382)
